Molybdopterin biosynthesis in Helicobacter pylori (strain DSM 105292 / G27)

Class: Cofactor biosynthesis

Member: Cyclic pyranopterin monophosphate synthase, gene moaC (HPG27_754), UniProt B5Z7G0, EC 4.6.1.17
  (8S)-3',8-cyclo-7,8-dihydroguanosine 5'-triphosphate = cyclic pyranopterin phosphate + diphosphate [RHEA:49580]
  Evidence for the pathway: by sequence model
